A compound

[Properties]
- Formula: C22H26O3
- Exact mass: 338.1882
- Mol weight: 338.44

[Classification]
- Pesticides > Pesticides > Insecticides > Pyrethroid insecticides

Name of this compound: Resmethrin
KEGG compound C10991

[Comment]
- Same as: D08475

[Cross-references]
- CAS: 10453-86-8
- PubChem: 13174
- NIKKAJI: J3.119D
